# twist
KEGG ortholog K09069
Symbol: TWIST

Pathways:
Proteoglycans in cancer (map05205)

Diseases:
Syndromic craniosynostoses (H00458)
Ablepharon-macrostomia syndrome (H01932)
Barber-Say syndrome (H01934)
Saethre-Chotzen syndrome (H01991)
Focal facial dermal dysplasia (H02083)
Craniosynostoses (H02160)
Robinow-Sorauf syndrome (H02949)

Functional classification:
KEGG Orthology (KO) > Brite Hierarchies > Protein families: genetic information processing > Transcription factors
Transcription factors > Eukaryotic type > Basic helix-loop-helix (bHLH) > Tal/Twist/Atonal/Hen, Mesodermal Twist-like factors

Genes in model organisms:
Homo sapiens (human): TWIST2, TWIST1
Mus musculus (house mouse): Twist2, Twist1
Drosophila melanogaster (fruit fly): twi
Caenorhabditis elegans (nematode): hlh-8
Rattus norvegicus (rat): Twist2, Twist1
Danio rerio (zebrafish): twist1a, twist3, twist2, twist1b

References:
Li L et al. Dermo-1: a novel twist-related bHLH protein expressed in the developing dermis. Dev Biol 172:280-92 (1995) PMID:7589808
